Receptor: IL11RA
Organism: Homo sapiens
Protein name: Interleukin-11 receptor subunit alpha

Ligands in cell-cell communication lists:
IL11 (Interleukin-11): listed by Baccin 2019 (via LIANA), CellCall (via LIANA), CellTalkDB, ConnectomeDB2025, Guide to Pharmacology (via LIANA), HPMR (via LIANA), Kirouac 2010 (via LIANA), LRdb, NicheNet v1, NicheNet v2, OmniPath ligrecextra, Pavlicev 2017, Qiao 2014, Ramilowski 2015, connectomeDB2020, iTALK; secreted ligand; literature supported; stimulation; cytokine; PMID 10948192, 7670098, 10504396, 34108253, 7957045, 12740032, 8940087, 37985757, 16189514, 26551460, 23331499
interleukin 11 (IL11): listed by Kirouac 2010